Defective MTR causes HMAG

Organism: Homo sapiens
Source: Reactome R-HSA-3359469

Defects in MTR cause methylcobalamin deficiency type G (cblG; MIM:250940), an autosomal recessive inherited disease that causes mental retardation, macrocytic anemia, and homocystinuria (Leclerc et al. 1996, Gulati et al. 1996, Watkins et al. 2002).
PMID: 8968737, 8968736, 12068375

Part of: Defects in cobalamin (B12) metabolism

Steps (the source gives no order):

Step 1: Defective MTR does not transfer CH3 group from MTHF to cob(I)alamin
Failed reaction: it does not take place, and no products form. Normal inputs: 5-methyl-THF + MTRR:mutant MTR(cob(I)alamin)
Compartment: cytosol
Methionine synthase (MTR) catalyses the transfer of a methyl group from 5-methyltetrahydrofolate (MTHF) to homocysteine (HCYS) to then form methionine (L-Met). In the first step, MTR mediates the transfer of a methyl group from 5-methyltetrahydrofolate (MTHF) to cob(I)alamin (B12s, bound to the enzyme MTR) to form the cofactor methylcobalamin (MeCbl), the form that activates MTR (Leclerc et al. 1996).
Defects in MTR cause methylcobalamin deficiency type G (cblG, methionine synthase deficiency; MIM:250940), an autosomal recessive inherited disease that causes mental retardation, macrocytic anemia, and homocystinuria. Mutations causing cblG include P1173L, Ile881, H920D, R585*, E1204* and A1204P (Leclerc et al. 1996, Gulati et al. 1996, Watkins et al. 2002).
Where:
  5-methyl-THF = (6S)-5-methyltetrahydrofolate(2-)
  MTRR:mutant MTR(cob(I)alamin) = complex of MTRR:FMN:FAD, mutant MTR:Zn2+:cob(I)alamin
  MTRR:FMN:FAD = complex of FAD(3-), FMN, MTRR
  mutant MTR:Zn2+:cob(I)alamin = complex of B12s, MTR mutants, Zn2+
  B12s = cob(I)alamin(1-)
  MTR mutants = any of MTR H920D, MTR Ile881, MTR P1173L, MTR A410P, MTR E1204*, MTR R585*
  MTR Ile881: with L-isoleucine 881 mutated
PMID: 8968737, 8968736, 12068375

Step 2: Defective MTR does not transfer CH3 group from MeCbl to HCYS
Failed reaction: it does not take place, and no products form. Normal inputs: MTRR:mutant MTR(MeCbl) + HCYS
Compartment: cytosol
Methionine synthase (MTR) catalyses the transfer of a methyl group from 5-methyltetrahydrofolate (MTHF) to MTR-bound cob(I)alamin to form methylcobalamin (MeCbl). In the second step, the methyl group from MeCbl is transferred to homocysteine (HCYS), forming methionine (L-Met) (Leclerc et al. 1996). Under normal conditions, the enzyme-bound cobalamin shuttles between the cob(I)alamin and MeCbl forms. Every few hundred cycles, enzyme-bound cob(I)alamin is spontaneously oxidized to cob(II)alamin, inactivating MTR. Active MTR is regenerated by MTRR which, in conjunction with MTR, catalyzes reductive methylation of cob(II)alamin to MeCbl using SAM as a methyl donor.
Defects in MTR cause methylcobalamin deficiency type G (cblG, methionine synthase deficiency; MIM:250940), an autosomal recessive inherited disease that causes mental retardation, macrocytic anemia, and homocystinuria. Mutations causing cblG include P1173L, Ile881, H920D, R585*, E1204* and A1204P (Leclerc et al. 1996, Gulati et al. 1996, Watkins et al. 2002).
Where:
  MTRR:mutant MTR(MeCbl) = complex of mutant MTR:Zn2+:MeCbl, MTRR:FMN:FAD
  mutant MTR:Zn2+:MeCbl = complex of MTR mutants, MeCbl, Zn2+
  MeCbl = methylcobalamin
  HCYS = L-homocysteine zwitterion
PMID: 8968737, 8968736, 12068375

Members (2): MTR, MTRR